Curated chemical-gene interactions, Comparative Toxicogenomics Database
Organism: Rattus norvegicus

The compound results in increased expression of mRNA:
- Acaca, Fas, Pparg, Srebf1, Zfp423 (PMID 31393584)

The compound results in increased expression of protein:
- Cebpa, Pparg (PMID 31393584)

The compound results in decreased expression of mRNA:
- Dgat1 (PMID 31393584)

Effects on cell and tissue processes:
- the compound results in increased adipose tissue development, in Femur (PMID 31393584)
- [the compound results in increased adipose tissue development] which results in decreased ossification, in Femur (PMID 31393584)
- 2-chloro-5-nitrobenzanilide inhibits the reaction [the compound results in decreased bone regeneration], in Femur (PMID 31393584)
- the compound results in decreased bone regeneration, in Femur (PMID 31393584)
- 2-chloro-5-nitrobenzanilide inhibits the reaction [the compound results in increased lipid droplet formation], in Bone Marrow, Mesenchymal Stem Cells (PMID 31393584)
- the compound results in increased lipid droplet formation, in Bone Marrow, Mesenchymal Stem Cells (PMID 31393584)
- 2-chloro-5-nitrobenzanilide inhibits the reaction [the compound results in increased positive regulation of fat cell differentiation], in Bone Marrow, Mesenchymal Stem Cells (PMID 31393584)
- the compound results in increased positive regulation of fat cell differentiation, in Bone Marrow, Mesenchymal Stem Cells (PMID 31393584)
- the compound results in decreased vasculature development, in Femur, Bone Marrow (PMID 31393584)

Compound: Clofazimine (MeSH D002991)
